MNXR158358: Phosphatidate Phosphatase

Reaction: Phosphatidate-Ld-Pc-Pool (MNXM1089003) + H2O (WATER) = 1,2-Diacylglycerol-Ld-Pc-Pool (MNXM1089006) + 2 H(+) (MNXM1) + phosphate (MNXM9)
Mass and charge balanced.
Compounds:
- Phosphatidate-Ld-Pc-Pool (MNXM1089003; biggM:HC02050), C5H7O8P*2, charge 0, SMILES [*]C(=O)OCC(COP(=O)(O)O)OC([*])=O
- H2O (WATER; mnx:WATER), H2O, charge 0, SMILES [H]O[H]
- 1,2-Diacylglycerol-Ld-Pc-Pool (MNXM1089006; biggM:HC02056), C5H6O5*2, charge 0, SMILES [*]C(=O)OCC(CO)OC([*])=O
- H(+) (MNXM1; mnx:PROTON), H, charge 1, SMILES [H+]
- phosphate (MNXM9; chebi:43474), HO4P, charge -2, SMILES [H]OP(=O)([O-])[O-]

The same reaction in each source database:
- BiGG HMR_0597 (Phosphatidate Phosphatase): Phosphate + 1,2-Diacylglycerol-Ld-Pc-Pool = H2O H2O + Phosphatidate-Ld-Pc-Pool
